hsa-miR-135b-3p
Homo sapiens, miRTarBase

Content: experimentally tested microRNA to target interactions; genes are those of the organism named

Repressed targets with strong evidence (5):
- CCL7 (C-C motif chemokine ligand 7): qRT-PCR, Western blot; PMID 27113293
- HMOX1 (heme oxygenase 1): Luciferase reporter assay, Western blotting, qRT-PCR; PMID 32762552
- LATS2 (large tumor suppressor kinase 2): Luciferase reporter assay, qRT-PCR, Western blot (site AAGCCAUA); Immunofluorescence, Western blot (site UAAGCCAU, UAACAGTU); PMID 26934863, 26101704
- PDCD4 (programmed cell death 4): Luciferase reporter assay, Western blotting, Immunohistochemistry (IHC), qRT-PCR; PMID 33089961
- STAT6 (signal transducer and activator of transcription 6): qRT-PCR, Western blot; PMID 27113293

Weak evidence from HITS-CLIP, PMID 23313552 (1):
PRICKLE4

Weak evidence from HITS-CLIP, PMID 23824327 (3):
- NTPCR (nucleoside-triphosphatase, cancer-related)
- MAGT1 (magnesium transporter 1)
- CCDC121 (coiled-coil domain containing 121)

Weak evidence from HITS-CLIP, PMID 24906430 (7):
CHST11, DNAJC15, FAM241A, ITGA11, SON, THRA, TREML2

Weak evidence from PAR-CLIP, PMID 20371350 (4):
CRK, MSL2, PARK7, ZNF99

Weak evidence from PAR-CLIP, PMID 21572407 (4):
C2orf69, EVI5L, NUCLEOLIN, ZNF117

Weak evidence from PAR-CLIP, PMID 22012620 (12):
ACTR2, ANGPTL3, C4orf36, DNAJB4, GPR137C, PARP15, PTAR1, RBM28, SLAIN2, SPC25, SULT1B1, TOGARAM2

Weak evidence from PAR-CLIP, PMID 22100165 (1):
NPTX2

Weak evidence from PAR-CLIP, PMID 23446348 (8):
CNKSR3, FGD6, ZNF138, BUB3, EFCAB11, H2AC13, ZNF732, SETD5

Weak evidence from PAR-CLIP, PMID 23592263 (9):
AREL1 ARID1A GADD45A KCND1 MRPL34 NKAPD1 TMEM50A TMEM91 ZBTB34

Weak evidence from PAR-CLIP, PMID 26701625 (2):
- P4HB (prolyl 4-hydroxylase subunit beta)
- ATXN1L (ataxin 1 like)

Weak evidence from PAR-CLIP, PMID 27292025 (1):
- ZNF423 (zinc finger protein 423)
